Possible Homo sapiens genes, matched automatically to the figure's text: ENG, SLC26A4, RASA1, GATA3, BCR

Caption: Model of feedback and feedforward regulation induced by AtPDS overexpression in ripe fruit, leaves and flowers. Enzymes within the simplified MEP pathway are abbreviated in bold. DXS, deoxyxylulose 5‐phosphate (DXP) synthase; DXR, DXP reductase; HDR, 4‐hydroxy‐3‐methylbut‐2‐enyl diphosphate reductase. Enzyme products are abbreviated as follows: GAP, glyceraldehyde 3‐phosphate; DXP, deoxyxylulose 5‐phosphate; MEP, methyl‐d‐erythritol 4‐phosphate; HMBPP, 4‐hydroxy‐3‐methylbut‐2‐enyl diphosphate; IPP, isopentenyl diphosphate; DMAPP, dimethylallyl diphosphate; and GGPP, geranylgeranyl diphosphate. Carotenoid biosynthetic enzymes are abbreviated in bold: PSY1, 2 and 3, phytoene synthase 1, 2 and 3; PDS, phytoene desaturase; ZISO, ζ‐carotene isomerase; ZDS, ζ‐carotene desaturase; CRTISO, carotene isomerase; CRTIL1, CRTISO‐like 1; CRTL‐E (LCY‐E), lycopene ε‐cyclase; CRTL‐B1 and 2 (LCY‐B and BCYC, respectively), lycopene β‐cyclase; CYP97A3, carotene ε‐hydroxylase; CRTR‐B1 and 2, carotene β‐hydroxylase 1 and 2; and ABA is abscisic acid. Black dotted bar represents negative impacts on gene expression in response to AtPDS overexpression in ripe fruit. Dark grey arrows represent positive impacts by AtPDS overexpression in leaves. Light grey arrows/bars represent positive/negative impacts by AtPDS overexpression in anthesis flowers.
Paper: AtPDS overexpression in tomato: exposing unique patterns of carotenoid self‐regulation and an alternative strategy for the enhancement of fruit carotenoid content. Ryan P. McQuinn, et al. Plant Biotechnol J. 2018 Feb;16(2):482-494. PMC5787846, Figure 8
Pathway figure: Model of feedback and feedforward regulation induced by AtPDS overexpression in ripe fruit, leaves and flowers
